Enzyme: Transferred to 1.14.14.26
EC 1.14.13.99
Class: Oxidoreductases > Acting on paired donors, with incorporation or reduction of molecular oxygen > With NADH or NADPH as one donor, and incorporation of one atom of oxygen into the other donor

Comment
Transferred entry: 24-hydroxycholesterol 7alpha-hydroxylase. Now EC 1.14.14.26, 24-hydroxycholesterol 7alpha-hydroxylase

History
EC 1.14.13.99 created 2005, deleted 2016
